muskelin
KEGG ortholog K23337
Symbol: MKLN1

[Functional classification]
* KEGG Orthology (KO) > Brite Hierarchies > Protein families: genetic information processing > Ubiquitin system
* Ubiquitin system > Ubiquitin ligases (E3) > Multi subunit type E3 > CTLH complex

[Genes in model organisms]
* Homo sapiens (human): MKLN1
* Mus musculus (house mouse): Mkln1
* Drosophila melanogaster (fruit fly): muskelin
* Rattus norvegicus (rat): Mkln1
* Danio rerio (zebrafish): mkln1
* Schizosaccharomyces pombe (fission yeast): mde6

[References]
* Adams JC and Zhang L. cDNA cloning of human muskelin and localisation of the muskelin (MKLN1) gene to human chromosome 7q32 and mouse chromosome 6 B1/B2 by physical mapping and FISH. Cytogenet Cell Genet 87:19-21 (1999) PMID:10640805
